MNXR107408: phenylpropanoate:NAD+ delta2-oxidoreductase

Reaction: NADH + (E)-cinnamate + H(+) = 3-phenylpropanoate + NAD(+)
Mass and charge balanced.
Compounds:
- NADH (MNXM10; chebi:57945), C21H27N7O14P2, charge -2, SMILES NC(=O)C1=CN([C@@H]2O[C@H](COP(=O)([O-])OP(=O)([O-])OC[C@H]3O[C@@H](N4C=NC5=C4N=CN=C5N)[C@H](O)[C@@H]3O)[C@@H](O)[C@H]2O)C=CC1
- (E)-cinnamate (MNXM1371727; chebi:15669), C9H7O2, charge -1, SMILES O=C([O-])/C=C/C1=CC=CC=C1
- H(+) (MNXM1; mnx:PROTON), H, charge 1, SMILES [H+]
- 3-phenylpropanoate (MNXM1403; chebi:51057), C9H9O2, charge -1, SMILES O=C([O-])CCC1=CC=CC=C1
- NAD(+) (MNXM8; chebi:57540), C21H26N7O14P2, charge -1, SMILES NC(=O)C1=CC=C[N+]([C@@H]2O[C@H](COP(=O)([O-])OP(=O)([O-])OC[C@H]3O[C@@H](N4C=NC5=C4N=CN=C5N)[C@H](O)[C@@H]3O)[C@@H](O)[C@H]2O)=C1
EC numbers: 1.3.1.31 (2-enoate reductase)

The same reaction in each source database:
- KEGG R02252 (phenylpropanoate:NAD+ delta2-oxidoreductase): Phenylpropanoate + NAD+ <=> trans-Cinnamate + NADH + H+
- Rhea 50944: 3-phenylpropanoate + NAD(+) = (E)-cinnamate + NADH + H(+)
- ModelSEED rxn01610 (phenylpropanoate:NAD+ delta2-oxidoreductase; Phenylpropanoate:NAD+ delta2-oxidoreductase; R02252): NADH + H+ + (E)-Cinnamate = NAD + Phenylpropanoate
- VMH PPPNDOR: h + Nicotinamide adenine dinucleotide - reduced + trans-Cinnamate => Nicotinamide adenine dinucleotide + Phenylpropanoate
